Biosynthesis of the IPP and DMAPP via the MVA pathway (purple) and MEP pathway (green)
Advances in the Structures, Pharmacological Activities, and Biosynthesis of Plant Diterpenoids. Leilei Li, et al. J Microbiol Biotechnol. 2024 Aug 28;34(8). PMC11380518, F3

Enzyme abbreviations are as follows; AACT, acetoactl-CoA thiolase. HMGS, hydroxymethylglutaryl-CoA synthase. HMGR, hydroxymethylglutaryl-CoA reductase. MVK, mevalonate kinase. PMK, phosphmevalonate kinase. MVD, mevalonate 5- phosphate decarboxylase. IDI, isopentenyl diphosphate isomerase. DXS, 1-deoxy-D-xylulose 5-phosphate synthase. DXR, 1- deoxy-D-xylulose 5-phosphate reductoisomerase. MCT, 2C-methyl-D-erythritol 4-phosphate cytidyltransferase. CMK, 4- (cytidine 5’-diphospho)-2C-methyl-D-erythritol kinase. MDS, 2C-methyl-D-erythritol-2,4’-cyclodiphosphate synthase. HDS, 4-hydroxy-3-methylbut-2-enyl diphosphate synthase. HDR, 4-hydroxy-3-methylbut-2-enyl diphosphate reductase. For intermediates, GAP, D-glyceralfehyde-3-phosphate. DXP, 1-deoxy-D-xylulose 5-phosphate. MEP, 2C-methyl-D-erythritol 4- phosphate. CDP-cytidyl diphosphate. MEcDP, 2C-methyl D-erythritol-2,4-cyclodiphosphate. HMBDP-1-hydroxy-2-methyl- 2-(E)-butenyl-4-diphosphate. OP and OPP signify mono- and diphosphate moieties, respectively. Pi represents inorganic phosphate (B) Biosynthetic pathway of forskolin

Automatic matches of the figure's words to Homo sapiens gene names (unchecked): MVK, MVD, KLHL27
